Reactions and enzymes of one metabolic pathway
- 4-hydroxythreonine-4-phosphate dehydrogenase (EC 1.1.1.262) [Escherichia coli K-12 pdxA]; 4-phospho-D-threonate 3-dehydrogenase (EC 1.1.1.408): 4-phosphooxy-L-threonine + NAD+ = 3-amino-2-oxopropyl phosphate + CO2 + NADH + H+
   note: two-step reaction (see R05681+R07406); natural substrates
   ids: KEGG R05837; MetaCyc RXN-13179; BRENDA BR22613,BS139545
- phosphoserine transaminase (EC 2.6.1.52) [Homo sapiens PSAT1; Mus musculus Psat1; Saccharomyces cerevisiae S288C SER1; Escherichia coli K-12 serC; Arabidopsis thaliana PSAT1, PSAT2; Bacillus subtilis subsp. subtilis str. 168 serC]: 4-phosphooxy-L-threonine + 2-oxoglutarate = (3R)-3-hydroxy-2-oxo-4-phosphooxybutanoate + L-glutamate
   note: natural substrates
   ids: KEGG R05085; MetaCyc PSERTRANSAMPYR-RXN; BRENDA BR52120,BS422428
- 1-deoxy-D-xylulose-5-phosphate synthase (EC 2.2.1.7) [Escherichia coli K-12 dxs; Arabidopsis thaliana DXS; Bacillus subtilis subsp. subtilis str. 168 dxs]: pyruvate + D-glyceraldehyde 3-phosphate = 1-deoxy-D-xylulose 5-phosphate + CO2
   note: natural substrates
   ids: KEGG R05636; MetaCyc DXS-RXN; SABIO-RK 5234; BRENDA BR37092,BS260856
- 4-phosphoerythronate dehydrogenase (EC 1.1.1.290) [Escherichia coli K-12 pdxB]: 4-phospho-D-erythronate + NAD+ = (3R)-3-hydroxy-2-oxo-4-phosphooxybutanoate + NADH + H+
   note: natural substrates
   ids: KEGG R04210; MetaCyc ERYTHRON4PDEHYDROG-RXN; BRENDA BR48652,BS378673
- erythrose-4-phosphate dehydrogenase (EC 1.2.1.72) [Escherichia coli K-12 epd]: D-erythrose 4-phosphate + NAD+ + H2O = 4-phosphoerythronate + NADH + 2 H+
   note: epd; natural substrates
   ids: KEGG R01825; MetaCyc ERYTH4PDEHYDROG-RXN; SABIO-RK 1909; BRENDA BR48654
- pyridoxine 5'-phosphate synthase (EC 2.6.99.2) [Escherichia coli K-12 pdxJ]: 1-deoxy-D-xylulose 5-phosphate + 3-amino-2-oxopropyl phosphate = pyridoxine 5'-phosphate + phosphate + 2 H2O
   note: natural substrates
   ids: KEGG R05838; MetaCyc PDXJ-RXN; BRENDA BR48673
- pyridoxal 5'-phosphate synthase (EC 1.4.3.5) [Homo sapiens PNPO; Mus musculus Pnpo; Saccharomyces cerevisiae S288C PDX3; Escherichia coli K-12 pdxH; Arabidopsis thaliana PPOX1, PPOX2]: pyridoxine 5'-phosphate + O2 = pyridoxal 5'-phosphate + H2O2
   note: natural substrates
   ids: KEGG R00278; MetaCyc PNPOXI-RXN; SABIO-RK 778; BRENDA BR48819
Gene names in square brackets are Swiss-Prot proteins with that EC number.

Pathway: pyridoxal 5'-phosphate biosynthesis I (MetaCyc pathway; reactions matched in BKMS-react)